NAD+ biosynthetic process (GO:0009435)
GO-CAM causal activity model. Organism: Schizosaccharomyces pombe.
Gene products: SPAC1039.04, SPAC11D3.18c, SPAC1805.16c, SPAC694.03, SPAC806.06c, SPBC1683.12, npt1, nrk1, pnc1, qns1, thi2, thi7, tna1, urh1, urh2

Activities:
1. cysteine-dependent adenosine diphosphate thiazole synthase activity, enabled by thi2 [GO_REF:0000116]
   thi2 => nicotinamide (located in cytosol) + dehydroalanine residue (located in cytosol) + ADP-5-ethyl-4-methylthiazole-2-carboxylate(3-) (located in cytosol) + 4-methyl-5-(2-phosphonatooxyethyl)thiazole(2-) (located in cytosol) [GO_REF:0000116]
   occurs in: cytosol [PMID 16823372]
   part of: thiamine biosynthetic process [PMID 1868574, PMID 7992507]

2. nicotinamide riboside hydrolase activity, enabled by urh1 [GO_REF:0000024]
   N-ribosylnicotinamide (located in cytosol) => nicotinamide (located in cytosol) + D-ribose (located in cytosol) [GO_REF:0000024, GO_REF:0000033]
   occurs in: cytosol [GO_REF:0000033, PMID 16823372]
   part of: NAD+ biosynthetic process via the salvage pathway [GO_REF:0000024]

3. nicotinamide riboside hydrolase activity, enabled by urh2 [GO_REF:0000024]
   N-ribosylnicotinamide (located in cytosol) => nicotinamide (located in cytosol) + D-ribose (located in cytosol) [GO_REF:0000024, GO_REF:0000033]
   occurs in: cytosol [GO_REF:0000033]
   part of: NAD+ biosynthetic process via the salvage pathway [GO_REF:0000024]

4. nicotinic acid riboside hydrolase activity, enabled by urh1 [GO_REF:0000024]
   D-ribosylnicotinate (located in cytosol) => D-ribose (located in cytosol) + nicotinate (located in cytosol) [GO_REF:0000024]
   occurs in: cytosol [PMID 16823372]
   part of: NAD+ biosynthetic process via the salvage pathway [GO_REF:0000024]

5. nicotinic acid riboside hydrolase activity, enabled by urh2 [GO_REF:0000024]
   D-ribosylnicotinate (located in cytosol) => D-ribose (located in cytosol) + nicotinate (located in cytosol) [GO_REF:0000024]
   occurs in: cytosol [GO_REF:0000033]
   part of: NAD+ biosynthetic process via the salvage pathway [GO_REF:0000024]

6. nicotinamide riboside hydrolase activity, enabled by SPAC1805.16c [GO_REF:0000024]
   N-ribosylnicotinamide (located in cytosol) => nicotinamide (located in cytosol) + D-ribose (located in cytosol) [GO_REF:0000024, GO_REF:0000033]
   occurs in: cytosol [GO_REF:0000033, PMID 16823372]
   part of: NAD+ biosynthetic process via the salvage pathway [GO_REF:0000033]

7. nicotinamidase activity, enabled by pnc1 [GO_REF:0000024, GO_REF:0000033]
   nicotinamide (located in cytosol) => nicotinate (located in cytosol) + ammonium (located in cytosol) [GO_REF:0000024, GO_REF:0000033]
   occurs in: cytosol [PMID 16823372]
   part of: NAD+ biosynthetic process via the salvage pathway [GO_REF:0000111]

8. nicotinate transmembrane transporter activity, enabled by SPBC1683.12 [GO_REF:0000024]
   nicotinate (located in extracellular region) => nicotinate (located in cytosol) [GO_REF:0000024]
   occurs in: plasma membrane [GO_REF:0000024]
   part of: carboxylic acid transmembrane transport [GO_REF:0000024]

9. nicotinate transmembrane transporter activity, enabled by SPAC11D3.18c [GO_REF:0000024]
   nicotinate (located in extracellular region) => nicotinate (located in cytosol) [GO_REF:0000024]
   occurs in: plasma membrane [GO_REF:0000024]
   part of: carboxylic acid transmembrane transport [GO_REF:0000024]

10. nicotinate transmembrane transporter activity, enabled by SPAC1039.04 [GO_REF:0000024]
   nicotinate (located in extracellular region) => nicotinate (located in cytosol) [GO_REF:0000024]
   occurs in: plasma membrane [GO_REF:0000024]
   part of: carboxylic acid transmembrane transport [GO_REF:0000024]

11. nicotinate transmembrane transporter activity, enabled by tna1 [GO_REF:0000024]
   nicotinate (located in extracellular region) => nicotinate (located in cytosol) [GO_REF:0000024]
   occurs in: plasma membrane [GO_REF:0000024]
   part of: carboxylic acid transmembrane transport [GO_REF:0000024]

12. nicotinate phosphoribosyltransferase activity, enabled by npt1 [GO_REF:0000002, GO_REF:0000033]
   nicotinate (located in cytosol) + 5-O-phosphonato-alpha-D-ribofuranosyl diphosphate(5-) (located in cytosol) + ATP(4-) (located in cytosol) => nicotinate D-ribonucleotide(2-) (located in cytosol) + diphosphate(3-) (located in cytosol) + hydrogenphosphate (located in cytosol) [GO_REF:0000002, GO_REF:0000033]
   occurs in: cytosol [GO_REF:0000033]
   part of: NAD+ biosynthetic process via the salvage pathway [GO_REF:0000033]

13. ribosylnicotinamide kinase activity, enabled by nrk1 [GO_REF:0000033]
   N-ribosylnicotinamide (located in cytosol) => NMN(-) (located in cytosol) [GO_REF:0000033]
   occurs in: cytosol [PMID 16823372]
   part of: NAD+ biosynthetic process via the salvage pathway [GO_REF:0000024]

14. nicotinamide-nucleotide adenylyltransferase activity, enabled by SPAC694.03 [GO_REF:0000033]
   NMN(-) (located in cytosol) => diphosphate(3-) (located in cytosol) + NAD(1-) (located in cytosol) [GO_REF:0000002, GO_REF:0000024, GO_REF:0000033]
   occurs in: cytosol [PMID 16823372]
   part of: NAD+ biosynthetic process via the salvage pathway [GO_REF:0000033]

15. nicotinamide-nucleotide adenylyltransferase activity, enabled by SPAC806.06c [GO_REF:0000002, GO_REF:0000024, GO_REF:0000033]
   NMN(-) (located in cytosol) => diphosphate(3-) (located in cytosol) + NAD(1-) (located in cytosol) [GO_REF:0000002, GO_REF:0000024, GO_REF:0000033]
   occurs in: cytosol [PMID 16823372]
   part of: NAD+ biosynthetic process via the salvage pathway [GO_REF:0000033]

16. nicotinate riboside kinase activity, enabled by nrk1 [GO_REF:0000033]
   D-ribosylnicotinate (located in cytosol) => nicotinate D-ribonucleotide(2-) (located in cytosol) [GO_REF:0000024, GO_REF:0000033]
   occurs in: cytosol [PMID 16823372]
   part of: NAD+ biosynthetic process via the salvage pathway [GO_REF:0000024]

17. nicotinate-nucleotide adenylyltransferase activity, enabled by SPAC806.06c [GO_REF:0000033]
   nicotinate D-ribonucleotide(2-) (located in cytosol) => deamido-NAD(2-) (located in cytosol) + diphosphate(3-) (located in cytosol) [GO_REF:0000033]
   occurs in: cytosol [PMID 16823372]
   part of: NAD+ biosynthetic process via the salvage pathway [GO_REF:0000033]

18. NAD+ synthase (glutamine-hydrolyzing) activity, enabled by qns1 [GO_REF:0000002, GO_REF:0000033, PMID 39378339]
   deamido-NAD(2-) (located in cytosol) + L-glutamine zwitterion (located in cytosol) => diphosphate(3-) (located in cytosol) + NAD(1-) (located in cytosol) + L-glutamate(1-) (located in cytosol) [GO_REF:0000002, GO_REF:0000033, PMID 39378339]
   occurs in: cytosol [PMID 16823372]
   part of: NAD+ biosynthetic process via the salvage pathway [PMID 39378339]

19. nicotinamide riboside transmembrane transporter activity, enabled by thi7 [GO_REF:0000024]
   N-ribosylnicotinamide (located in extracellular region) => N-ribosylnicotinamide (located in cytosol) [GO_REF:0000024]
   occurs in: plasma membrane [GO_REF:0000033]
   part of: nicotinamide riboside transport [GO_REF:0000024]